A compound

[Properties]
* Formula: C2H5N5O3
* Exact mass: 147.0392
* Mol weight: 147.09

[Pathways]
* Necroptosis (map04217)

Name of this compound: N-Methyl-N'-nitro-N-nitrosoguanidine
KEGG compound C14592
Also called: 1-Methyl-3-nitro-1-nitrosoguanidine; Methylnitronitrosoguanidine; MNNG

[Cross-references]
* CAS: 70-25-7
* PubChem: 17395592
* ChEBI: 21759
* NIKKAJI: J2.373F
